EC 2.7.8.38: archaetidylserine synthase

Reaction catalysed:
- CDP-2,3-bis-O-(geranylgeranyl)-sn-glycerol + L-serine = archaetidylserine + CMP + H(+)
- CDP-2,3-bis-O-(phytanyl)-sn-glycerol + L-serine = 2,3-bis-O-phytanyl-sn-glycero-3-phospho-L-serine + CMP + H(+)
Comments:
- Isolated from the archaeon Methanothermobacter thermautotrophicus.
Class: Transferases (EC 2.-.-.-) > Transferring phosphorus-containing groups (EC 2.7.-.-) > Transferases for other substituted phosphate groups (EC 2.7.8.-)
Rhea reactions: CDP-2,3-bis-O-(geranylgeranyl)-sn-glycerol + L-serine = archaetidylserine + CMP + H(+) (RHEA:35439); CDP-2,3-bis-O-(phytanyl)-sn-glycerol + L-serine = 2,3-bis-O-phytanyl-sn-glycero-3-phospho-L-serine + CMP + H(+) (RHEA:37367)
Pathways recorded on its proteins:
- Membrane lipid metabolism; glycerophospholipid metabolism (1)

Swiss-Prot proteins (1 in 1 organisms):
- Methanothermobacter thermautotrophicus (strain ATCC 29096 / DSM 1053 / JCM 10044 / NBRC 100330 / Delta H) (Methanobacterium thermoautotrophicum): MTH_1027 (O27106)
